Activation, NRF2
Key event 478, AOP-Wiki

Level of organisation: Molecular
Cell type: hepatocyte
Component: process signaling (GO:0023052), object nuclear factor erythroid 2-related factor 2 (PR:000011170), action increased
Downstream events: Activation, NR1H4

Part of:
- NFE2L2/FXR activation leading to hepatic steatosis (AOP 61, as molecular initiating event)